pyrrolomycin B (cpd48362) in ModelSEED biochemistry

formula C11H6Cl4N2O3, charge 0, mass 355.992; SMILES O=[N+]([O-])c1c(Cc2cc(Cl)cc(Cl)c2O)[nH]c(Cl)c1Cl; InChIKey ZIOBWQJYKHDNKP-UHFFFAOYSA-N

MetaCyc CPD-24071

Formed in:
- pyrrolomycin G <=> pyrrolomycin B (rxn59449)
Consumed in:
- 2 H+ + pyrrolomycin B <=> 4,6-dichloro-2-methylphenol + pyrrolomycin A (rxn59472)